Pathway: lipoprotein biosynthesis (diacylglyceryl transfer)
Organism: Haemophilus influenzae (strain 86-028NP)

Class: Protein modification

Member: Phosphatidylglycerol--prolipoprotein diacylglyceryl transferase, gene lgt (NTHI1071), UniProt Q4QM05, EC 2.5.1.145
  L-cysteinyl-[prolipoprotein] + a 1,2-diacyl-sn-glycero-3-phospho-(1'-sn-glycerol) = an S-1,2-diacyl-sn-glyceryl-L-cysteinyl-[prolipoprotein] + sn-glycerol 1-phosphate + H(+) [RHEA:56712]
  Location: Cell inner membrane; Multi-pass membrane protein
  Evidence for the pathway: by sequence model
